(R)-pantothenate biosynthesis in Ruegeria sp. (strain TM1040) (Silicibacter sp.)

Class: Cofactor biosynthesis

Sub-pathway: (R)-pantoate from 3-methyl-2-oxobutanoate
Step 1 of 2: 3-methyl-2-oxobutanoate hydroxymethyltransferase, gene panB (TM1040_3438), UniProt Q1GLQ6, EC 2.1.2.11
  (6R)-5,10-methylene-5,6,7,8-tetrahydrofolate + 3-methyl-2-oxobutanoate + H2O = 2-dehydropantoate + (6S)-5,6,7,8-tetrahydrofolate [RHEA:11824]
  Cofactors: Mg(2+)
  Location: Cytoplasm
  Function: Catalyzes the reversible reaction in which hydroxymethyl group from 5,10-methylenetetrahydrofolate is transferred onto alpha-ketoisovalerate to form ketopantoate.
  Evidence for the pathway: by sequence model

Sub-pathway: (R)-pantothenate from (R)-pantoate and beta-alanine
Step 1 of 1: Pantothenate synthetase, gene panC (TM1040_3439), UniProt Q1GLQ5, EC 6.3.2.1
  (R)-pantoate + beta-alanine + ATP = (R)-pantothenate + AMP + diphosphate + H(+) [RHEA:10912]
  Location: Cytoplasm
  Evidence for the pathway: by sequence model
